angelica lactone
Rattus norvegicus, Comparative Toxicogenomics Database, MeSH C019257

Angelica lactone results in increased expression of protein:
- Gstt1 (PMID 9855024)
